Source: MetaCyc pathway diagram

Processes:
1. F6P <=> D-mannopyranose 6-phosphate
   catalysed by: phosphomannose isomerase; AlgA (needs or is activated by Ni2+, Mg2+, Co2+, Mn2+) (inhibited by L-dithiothreitol); PMI [cytoplasm] (inhibited by 2-deoxy-6-phospho-D-gluconate [cytoplasm], D-erythrose 4-phosphate [cytoplasm], D-mannitol 1-phosphate [cytoplasm], D-mannonate 6-phosphate [cytoplasm]); GDP-D-mannose pyrophosphorylase / phosphomannose isomerase; ManA (needs or is activated by Zn2+) (inhibited by 5-phospho-D-arabinonohydroxamate)
2. D-mannopyranose 6-phosphate + NADPH + H+ => D-mannitol 1-phosphate + NADP+
   catalysed by: mannose 6-phosphate reductase
3. H2O + D-mannitol 1-phosphate => D-mannitol + phosphate
   catalysed by: mannose-1-phosphate phosphatase [cytoplasm] (inhibited by EDTA [cytoplasm]); HxpA; mannitol-1-phosphatase (inhibited by fluoride, diethylpyrocarbonate); HxpB; 24323504

The pathway described above is: mannitol biosynthesis

Identifier: PWY-3881
